Pathway figure: Long noncoding RNAs (lncRNAs) in human lymphomas
Paper: Long noncoding RNAs (lncRNAs) in human lymphomas. Ali Gholami, et al. Genes Dis. 2022 Jul;9(4):900-914. PMC9170579, F6
Possible Homo sapiens genes, matched automatically to the figure's text: HOTAIR, GAS5, ERG, EED, EZH2, SUZ12
Possible Mus musculus genes, matched automatically to the figure's text: Tim, Hotair, Erg, Eed, Ezh2, Suz12

Caption: Schematic diagrams illustrating the function of lncRNAs in lymphoma cells. Various studies have determined diverse mechanisms of function by lncRNAs. (A) A high number of lncRNAs leads to the stabilization of mRNA by binding to miRNA. (B) LncRNA can act as a miRNA precursor. (C) LncRNAs have been known to regulate gene expression through a mechanism involving interaction with the PRC pathway. Generally, lncRNAs are imperative for lymphoma carcinogenesis by affecting apoptosis, cell proliferation, cell cycle, migration, invasion of lymphoma cells, and chemotherapy response.
